Mga (MGI:MGI:1352483)
Organism: Mus musculus
Type: Gene Ontology causal activity model

Annotated activities:
- Mga has DNA-binding transcription factor activity [PMID 10601024]
- Mga acts causally upstream of or within cellular response to leukemia inhibitory factor [PMID 20439489]
Other statements:
- Mga (part of transcription regulator complex) [PMID 10601024]